PLA2G5 (Homo sapiens): relations recorded in Comparative Toxicogenomics Database
Pathway Commons computed the links between genes from records about chemicals. Many just mean that two genes share a chemical or a treatment in the cited papers.

PLA2G5 catalyses a step that precedes the step catalysed by ABCC1 [PMID 9495842, 11306701]; APP [PMID 9495842, 28721267]; F2 [PMID 9495842, 16293890]; IL5 [PMID 9378992, 9495842]; PLA2G4A [PMID 9495842]; PTGS1 [PMID 9495842, 20933508]; PTGS2 [PMID 8621535, 9495842, 18840450]; TBXAS1 [PMID 9495842]; TNF [PMID 1515551, 9495842].
PLA2G5 changes the state of ABCC1 [PMID 9495842, 15628876]; ALOX5 [PMID 7577949, 9495842]; BID [PMID 9495842, 19720122]; CASP3 [PMID 9495842, 19540902, 19720122, 27916511]; CXCL8 [PMID 9495842, 21457203]; CYSLTR1 [PMID 8384568, 9495842, 10391245, 10462554, 10825389, 11996896 and 1 more]; CYSLTR2 [PMID 9495842, 11093801]; IL6 [PMID 9495842, 20436887, 21457203]; INS [PMID 9495842, 17192482]; MMP13 [PMID 9495842, 16185265]; MMP2 [PMID 9495842, 16185265]; MMP9 [PMID 9495842, 16185265]; MPO [PMID 3111576, 9495842]; NOX1 [PMID 9495842, 20832062]; NR1H4 [PMID 9495842, 15307955]; PARP1 [PMID 9495842, 10403056, 19540902, 21132278]; PPARA [PMID 9495842, 10403814, 15491415]; PTGS2 [PMID 9146894, 9495842]; PTK2 [PMID 9495842, 16704987, 19540902, 19720122, 23266427]; RXRA [PMID 9495842, 16258897].
PLA2G5 controls production of arachidonic acid [PMID 9495842]; leukotriene C4 [PMID 9495842].
PLA2G5 has its expression controlled by IFNG [PMID 18953428].
PLA2G5 is affected by (1->3)-beta-D-glucan [PMID 11741884]; 17beta-hydroxy-5alpha-androstan-3-one [PMID 29581250]; 5-aza-2'-deoxycytidine [PMID 18953428]; Arsenic [PMID 18414638]; CGP 52608 [PMID 28238834]; N-formyl-L-methionyl-L-leucyl-L-phenylalanine [PMID 11741884]; S-(1,2-dichlorovinyl)-L-cysteine [PMID 35811015]; aflatoxin B1 [PMID 30157460]; benzo[a]pyrene [PMID 27901495]; benzo[e]pyrene [PMID 30157460]; doxorubicin [PMID 19915844, 21040762, 29803840]; enzalutamide [PMID 29581250]; hydrogen peroxide [PMID 21179406]; isoliquiritigenin [PMID 23747687]; lipopolysaccharide [PMID 35811015]; methamphetamine [PMID 25290377, 29802913]; methapyrilene [PMID 30157460]; pentanal [PMID 26079696]; propanal [PMID 26079696]; sarin [PMID 19522546]; silicon dioxide [PMID 25895662].
PLA2G5 is in a complex with RORA.